Pathway figure: Neuronal dysfunction in HIV-associated neurocognitive disorders
Paper: Mechanisms of neuronal dysfunction in HIV-associated neurocognitive disorders. Elena Irollo, et al. Cell Mol Life Sci. 2021;78(9):4283-4303. PMC8164580, F1
Candidate Homo sapiens genes, from OCR of the figure and alias matching: SRC, CXCR4, CXCL12, RAC1

Caption: Dendritic spine loss in HAND models can be reversed by different approaches. Recent studies have reported possible approaches to reverse dendritic spine deficits in animal models of HAND, which also improved their cognitive function. These approaches involved inhibiting excess Ca2+ influx into neurons (left panel) and promoting neuronal actin stabilization (right panel). In the left panel, HIV neurotoxin activation of Src causes excessive Ca2+ influx through NR2B-containing NMDA receptors (NMDAR) in the retrosplenial cortex, but inhibiting these receptors prevents excessive Ca2+ influx and spine retraction in the same region. In the right panel, CXCL12 binding to CXCR4 on cortical neurons activates a Rac1-mediated pathway that stabilizes actin, a critical structural component of dendritic spines, which protects existing spines. Interestingly, CXCL12 is also able to downregulate NR2B-containing NMDARs. Moreover, various estrogen and phytoestrogen molecules can increase dendritic spine density via estrogen receptor (ERα/β) signaling, which may also involve actin stabilization via Rac1 signaling. The mechanisms presented in this figure are explained in detail in the next section
